# bZIP transcription factor complex, BATF-DBP
Organism: Homo sapiens
Complex Portal accession: CPX-7014
Also called: DBP-BATF transcription factor complex
Assembly: Heterodimer

Transcription factor complex which binds to a specific DNA consensus sequence to regulate transcription. The DNA recognition sequence depends on the composition of the bZIP dimer with the complex either binding to the preferred region of one of the partners or to a novel bZIP cognate site.

Properties: Dimerization is mediated by the basic leucine-zipper (bZIP) 60-80 amino acid domain, consisting of a highly conserved DNA binding basic region and a more diversified leucine zipper dimerization region. The latter domain adopts an alpha helical structure where leucine, or leucine-like, side chains line up on the same side of the helix and interact with the alpha helix of the leucine zipper of the other family member to enable dimer formation. DNA binding specificity appears to be linked to low-affinity binding sites which guide transcription factors to their cognate target sites.

Gene Ontology: regulation of transcription by RNA polymerase II (GO:0006357); nucleus (GO:0005634); RNA polymerase II transcription regulatory region sequence-specific DNA binding (GO:0000977); DNA-binding transcription factor activity, RNA polymerase II-specific (GO:0000981); RNA polymerase II transcription regulator complex (GO:0090575)

Components:
1. DBP (D site-binding protein, UniProt Q10586), 1 copy
2. BATF (Basic leucine zipper transcriptional factor ATF-like, UniProt Q16520), 1 copy

Evidence: physical interaction evidence used in manual assertion (ECO:0000353); intact:EBI-26587114
References: PMID 28186491, PMID 23661758